MNXR152157: Ferroxamine reductase

Reaction: 2 desferrioxamine B + 2 Fe(2+) + riboflavin = 3 H(+) + 4a,5-dihydroriboflavin + 2 Ferroxamine
Mass and charge balanced.
Compounds:
- desferrioxamine B (MNXM1364553; chebi:4356), C25H48N6O8, charge 0, SMILES CC(=O)N(O)CCCCCNC(=O)CCC(=O)N(O)CCCCCNC(=O)CCC(=O)N(O)CCCCCN
- Fe(2+) (MNXM1370983; chebi:29033), Fe, charge 2, SMILES [Fe+2]
- riboflavin (MNXM270; chebi:57986), C17H19N4O6, charge -1, SMILES CC1=C(C)C=C2C(=C1)N=C1C(=O)[N-]C(=O)N=C1N2C[C@H](O)[C@H](O)[C@H](O)CO
- H(+) (MNXM1; mnx:PROTON), H, charge 1, SMILES [H+]
- 4a,5-dihydroriboflavin (MNXM727501; chebi:8798), C17H22N4O6, charge 0, SMILES CC1=C(C)C=C2C(=C1)NC1C(=O)NC(=O)N=C1N2C[C@H](O)[C@H](O)[C@H](O)CO
- Ferroxamine (MNXM730514; keggC:C07597), C25H45FeN6O8, charge 0, SMILES CC(=O)N1CCCCCNC(=O)CCC(=O)N2CCCCCNC(=O)CCC(=O)N(CCCCCN)O[Fe](O1)O2

The same reaction in each source database:
- BiGG FEOXAMR3 (Ferroxamine reductase): 2 Fe2+ mitochondria + 2 Ferroxamine minus Fe(3) + 2 H+ + Riboflavin C17H20N4O6 = 2 Generic ferrioxamine-Fe-III + Reduced riboflavin
